# Actinomycin D
KEGG compound C06770
Also called: Dactinomycin

Properties
Formula: C62H86N12O16
Exact mass: 1254.6285
Mol weight: 1255.42
Sequence: 0 4MHA  1 Thr  2 D-Val  3 Pro  4 Sar  5 Val (Cyclization: 1-5, Dimer)
Type: NRP
Organism: Streptomyces chrysomallus
Gene: 0 acmA [UP:D6R238]; 1-2 acmB [UP:D6R239]; 3-5 acmC [UP:D6R240]

Classification
Compounds with biological roles > Antibiotics > Polyketides and nonribosomal peptides > Non-ribosomal peptides

Comment
This sequence is NRPS assembly line of the actinomycin half-molecule.
5 Val is modified by N-methyl. (i.e. N-Methyl-L-valine)
Same as: D00214

Cross-references
CAS: 50-76-0
PubChem: 8990
NIKKAJI: J3.209C
